One subsystem of Published model iRS1563, a genome-scale metabolic model of Zea mays: 1 reaction and 1 gene.
The model file names no subsystems; reactions are grouped by the subsystem or pathway that their identifiers have in BiGG, VMH, KEGG or MetaCyc, so a group may be only a fragment of its pathway.

reaction | equation | compartment | EC | gene rule | PMID
dTDP-4-amino-2,3,4,6-tetradeoxy-D-glucose:2-oxoglutarate aminotransferase | L-Glutamate + dTDP-4-oxo-2,3,6-trideoxy-D-glucose <-> 2-Oxoglutarate + dTDP-4-amino-2,3,4,6-tetradeoxy-D-glucose | cytoplasm | - | LOC100273311 | -

Subsystem: Polyketide sugar unit biosynthesis